Carboxypeptidase A5 (gene CPA5, UniProt A0JNG8, BMDBP01069)

Organism: Bos taurus
Type: enzyme
General function: Amino acid transport and metabolism

Associated metabolites:
Zinc